EC 2.7.11.2: [pyruvate dehydrogenase (acetyl-transferring)] kinase

Reaction catalysed:
- L-seryl-[pyruvate dehydrogenase E1 alpha subunit] + ATP = O-phospho-L-seryl-[pyruvate dehydrogenase E1 alpha subunit] + ADP + H(+)
Other names: PDHK; PDH kinase; PDK; pyruvate dehydrogenase kinase; pyruvate dehydrogenase kinase (phosphorylating)
Comments:
- Has no activating compound but is specific for its substrate.
- A mitochondrial enzyme associated with the pyruvate dehydrogenase complex in mammals.
- Phosphorylation inactivates EC 1.2.4.1.
- Formerly EC 2.7.1.99.
Class: Transferases (EC 2.-.-.-) > Transferring phosphorus-containing groups (EC 2.7.-.-) > Protein-serine/threonine kinases (EC 2.7.11.-)
Rhea reactions: L-seryl-[pyruvate dehydrogenase E1 alpha subunit] + ATP = O-phospho-L-seryl-[pyruvate dehydrogenase E1 alpha subunit] + ADP + H(+) (RHEA:23052)

Swiss-Prot proteins (20 in 11 organisms):
- Arabidopsis thaliana (Mouse-ear cress): PDK (Q9SBJ1)
- Ascaris suum (Pig roundworm) (Ascaris lumbricoides): O02623
- Caenorhabditis elegans: pdhk-2 (Q02332)
- Drosophila melanogaster (Fruit fly): Pdk (P91622)
- Homo sapiens (Human): PDK1 (Q15118), PDK2 (Q15119), PDK3 (Q15120), PDK4 (Q16654)
- Ictidomys tridecemlineatus (Thirteen-lined ground squirrel) (Spermophilus tridecemlineatus): PDK4 (O88345)
- Mus musculus (Mouse): Pdk1 (Q8BFP9), Pdk2 (Q9JK42), Pdk3 (Q922H2), Pdk4 (O70571)
- Rattus norvegicus (Rat): Pdk1 (Q63065), Pdk2 (Q64536), Pdk4 (O54937)
- Rhinolophus ferrumequinum (Greater horseshoe bat): PDK4 (Q1KMR4)
- Saccharomyces cerevisiae (strain ATCC 204508 / S288c) (Baker's yeast): PKP1 (P40530), PKP2 (P53170)
- Schizosaccharomyces pombe (strain 972 / ATCC 24843) (Fission yeast): pkp1 (Q9P6P9)
